EC 6.3.4.2: CTP synthase (glutamine hydrolyzing) (part 2 of 2)

Other names: CTP synthetase; UTP--ammonia ligase
Class: Ligases (EC 6.-.-.-) > Forming carbon-nitrogen bonds (EC 6.3.-.-) > Other carbon--nitrogen ligases (EC 6.3.4.-)
Reaction catalysed:
- UTP + L-glutamine + ATP + H2O = CTP + L-glutamate + ADP + phosphate + 2 H(+)
Rhea reactions: UTP + L-glutamine + ATP + H2O = CTP + L-glutamate + ADP + phosphate + 2 H(+) (RHEA:26426)
Comments:
- The enzyme contains three functionally distinct sites: an allosteric GTP-binding site, a glutaminase site where glutamine hydrolysis occurs (cf. EC 3.5.1.2), and the active site where CTP synthesis takes place.
- The reaction proceeds via phosphorylation of UTP by ATP to give an activated intermediate 4-phosphoryl UTP and ADP.
- Ammonia then reacts with this intermediate generating CTP and a phosphate.
- The enzyme can also use ammonia from the surrounding solution.
Cofactors recorded on its proteins: Mg(2+) (2)
Pathways recorded on its proteins:
- Pyrimidine metabolism; CTP biosynthesis via de novo pathway; CTP from UDP (694)

- Methanococcoides burtonii (strain DSM 6242 / NBRC 107633 / OCM 468 / ACE-M): pyrG (Q12WH5)
- Methanococcus aeolicus (strain ATCC BAA-1280 / DSM 17508 / OCM 812 / Nankai-3): pyrG (A6UTE4)
- Methanococcus maripaludis (strain DSM 14266 / JCM 13030 / NBRC 101832 / S2 / LL): pyrG (Q6LYU4)
- Methanocorpusculum labreanum (strain ATCC 43576 / DSM 4855 / Z): pyrG (A2SSJ7)
- Methanoculleus marisnigri (strain ATCC 35101 / DSM 1498 / JR1): pyrG (A3CWS5)
- Methanopyrus kandleri (strain AV19 / DSM 6324 / JCM 9639 / NBRC 100938): pyrG (Q8TYT7)
- Methanoregula boonei (strain DSM 21154 / JCM 14090 / 6A8): pyrG (A7IA93)
- Methanosarcina acetivorans (strain ATCC 35395 / DSM 2834 / JCM 12185 / C2A): pyrG (Q8TKW5)
- Methanosarcina barkeri (strain Fusaro / DSM 804): pyrG (Q465Q4)
- Methanosarcina mazei (strain ATCC BAA-159 / DSM 3647 / Goe1 / Go1 / JCM 11833 / OCM 88) (Methanosarcina frisia): pyrG (Q8Q0L8)
- Methanosphaera stadtmanae (strain ATCC 43021 / DSM 3091 / JCM 11832 / MCB-3): pyrG (Q2NH50)
- Methanosphaerula palustris (strain ATCC BAA-1556 / DSM 19958 / E1-9c): pyrG (B8GIB3)
- Methanospirillum hungatei JF-1 (strain ATCC 27890 / DSM 864 / NBRC 100397 / JF-1): pyrG (Q2FSE6)
- Methanothermobacter thermautotrophicus (strain ATCC 29096 / DSM 1053 / JCM 10044 / NBRC 100330 / Delta H) (Methanobacterium thermoautotrophicum): pyrG (O26519)
- Methanothrix thermoacetophila (strain DSM 6194 / JCM 14653 / NBRC 101360 / PT) (Methanosaeta thermophila): pyrG (A0B7H6)
- Methylobacillus flagellatus (strain ATCC 51484 / DSM 6875 / VKM B-1610 / KT): pyrG (Q1H009)
- Methylobacterium nodulans (strain LMG 21967 / CNCM I-2342 / ORS 2060): pyrG (B8IP92)
- Methylobacterium radiotolerans (strain ATCC 27329 / DSM 1819 / JCM 2831 / NBRC 15690 / NCIMB 10815 / 0-1): pyrG (B1M5Q9)
- Methylobacterium sp. (strain 4-46): pyrG (B0U802)
- Methylocella silvestris (strain DSM 15510 / CIP 108128 / LMG 27833 / NCIMB 13906 / BL2): pyrG (B8EJS8)
- Methylococcus capsulatus (strain ATCC 33009 / NCIMB 11132 / Bath): pyrG (Q604M6)
- Methylorubrum extorquens (strain CM4 / NCIMB 13688) (Methylobacterium extorquens): pyrG (B7KUU9)
- Methylorubrum populi (strain ATCC BAA-705 / NCIMB 13946 / BJ001) (Methylobacterium populi): pyrG (B1Z9R0)
- Microcystis aeruginosa (strain NIES-843 / IAM M-2473): pyrG (B0JU82)
- Moorella thermoacetica (strain ATCC 39073 / JCM 9320): pyrG (Q2RFU8)
- Mus musculus (Mouse): Ctps1 (P70698), Ctps2 (P70303)
- Mycobacterium avium (strain 104): pyrG (A0QH68)
- Mycobacterium bovis (strain ATCC BAA-935 / AF2122/97): pyrG (P0A5U3)
- Mycobacterium bovis (strain BCG / Pasteur 1173P2): pyrG (A1KJB5)
- Mycobacterium bovis (strain BCG / Tokyo 172 / ATCC 35737 / TMC 1019): pyrG (C1ANX1)
- Mycobacterium leprae (strain Br4923): pyrG (B8ZRH6)
- Mycobacterium leprae (strain TN): pyrG (P53529)
- Mycobacterium marinum (strain ATCC BAA-535 / M): pyrG (B2HR69)
- Mycobacterium sp. (strain JLS): pyrG (A3Q0R1)
- Mycobacterium sp. (strain KMS): pyrG (A1UH74)
- Mycobacterium sp. (strain MCS): pyrG (Q1B7T3)
- Mycobacterium tuberculosis (strain ATCC 25177 / H37Ra): pyrG (A5U357)
- Mycobacterium tuberculosis (strain ATCC 25618 / H37Rv): pyrG (P9WHK7)
- Mycobacterium tuberculosis (strain CDC 1551 / Oshkosh): pyrG (P9WHK6)
- Mycobacterium ulcerans (strain Agy99): pyrG (A0PPA8)
- Mycolicibacterium gilvum (strain PYR-GCK) (Mycobacterium gilvum (strain PYR-GCK)): pyrG (A4T9Y6)
- Mycolicibacterium paratuberculosis (strain ATCC BAA-968 / K-10) (Mycobacterium paratuberculosis): pyrG (Q740E5)
- Mycolicibacterium smegmatis (strain ATCC 700084 / mc(2)155) (Mycobacterium smegmatis): pyrG (A0QYQ7)
- Mycolicibacterium vanbaalenii (strain DSM 7251 / JCM 13017 / BCRC 16820 / KCTC 9966 / NRRL B-24157 / PYR-1) (Mycobacterium vanbaalenii): pyrG (A1TA81)
- Mycoplasma capricolum subsp. capricolum (strain California kid / ATCC 27343 / NCTC 10154): pyrG (Q48965)
- Mycoplasma capricolum subsp. capripneumoniae: pyrG (Q93DW6)
- Mycoplasma mycoides subsp. mycoides SC (strain CCUG 32753 / NCTC 10114 / PG1): pyrG (Q6MUA3)
- Mycoplasmopsis pulmonis (strain UAB CTIP) (Mycoplasma pulmonis): pyrG (Q98PQ3)
- Myxococcus xanthus (strain DK1622): pyrG (Q1DDB7)
- Natranaerobius thermophilus (strain ATCC BAA-1301 / DSM 18059 / JW/NM-WN-LF): pyrG (B2A3K5)
- Natronomonas pharaonis (strain ATCC 35678 / DSM 2160 / CIP 103997 / JCM 8858 / NBRC 14720 / NCIMB 2260 / Gabara) (Halobacterium pharaonis): pyrG (Q3IS15)
- Nautilia profundicola (strain ATCC BAA-1463 / DSM 18972 / AmH): pyrG (B9L7R9)
- Neisseria gonorrhoeae (strain ATCC 700825 / FA 1090): pyrG (Q5F7G6)
- Neisseria gonorrhoeae (strain NCCP11945): pyrG (B4RJ40)
- Neisseria meningitidis serogroup A / serotype 4A (strain DSM 15465 / Z2491): pyrG (Q9JTK1)
- Neisseria meningitidis serogroup B (strain ATCC BAA-335 / MC58): pyrG (Q9JYJ8)
- Neisseria meningitidis serogroup C (strain 053442): pyrG (A9M0Y3)
- Neisseria meningitidis serogroup C / serotype 2a (strain ATCC 700532 / DSM 15464 / FAM18): pyrG (A1KUX8)
- Neurospora crassa (strain ATCC 24698 / 74-OR23-1A / CBS 708.71 / DSM 1257 / FGSC 987): pyr-7 (Q7RZV2)
- Nitratidesulfovibrio vulgaris (strain ATCC 29579 / DSM 644 / CCUG 34227 / NCIMB 8303 / VKM B-1760 / Hildenborough) (Desulfovibrio vulgaris): pyrG (Q72BL2)
- Nitratidesulfovibrio vulgaris (strain DP4) (Desulfovibrio vulgaris): pyrG (A1VDL2)
- Nitratidesulfovibrio vulgaris (strain DSM 19637 / Miyazaki F) (Desulfovibrio vulgaris): pyrG (B8DJR8)
- Nitrobacter hamburgensis (strain DSM 10229 / NCIMB 13809 / X14): pyrG (Q1QMJ4)
- Nitrobacter winogradskyi (strain ATCC 25391 / DSM 10237 / CIP 104748 / NCIMB 11846 / Nb-255): pyrG (Q3SRJ8)
- Nitrosococcus oceani (strain ATCC 19707 / BCRC 17464 / JCM 30415 / NCIMB 11848 / C-107): pyrG (Q3JCT3)
- Nitrosomonas europaea (strain ATCC 19718 / CIP 103999 / KCTC 2705 / NBRC 14298): pyrG (O85347)
- Nitrosomonas eutropha (strain DSM 101675 / C91 / Nm57): pyrG (Q0AD92)
- Nitrosospira multiformis (strain ATCC 25196 / NCIMB 11849 / C 71): pyrG (Q2Y9P1)
- Nocardia farcinica (strain IFM 10152): pyrG (Q5YY90)
- Nocardioides sp. (strain ATCC BAA-499 / JS614): pyrG (A1SJK4)
- Nostoc punctiforme (strain ATCC 29133 / PCC 73102): pyrG (B2IUT0)
- Nostoc sp. (strain PCC 7120 / SAG 25.82 / UTEX 2576): pyrG (Q8YMD4)
- Novosphingobium aromaticivorans (strain ATCC 700278 / DSM 12444 / CCUG 56034 / CIP 105152 / NBRC 16084 / F199): pyrG (Q2G6R7)
- Oceanobacillus iheyensis (strain DSM 14371 / CIP 107618 / JCM 11309 / KCTC 3954 / HTE831): pyrG (Q8EM53)
- Oleidesulfovibrio alaskensis (strain ATCC BAA-1058 / DSM 17464 / G20) (Desulfovibrio alaskensis): pyrG (Q310T4)
- Onion yellows phytoplasma (strain OY-M): pyrG (Q6YPW4)
- Paraburkholderia phymatum (strain DSM 17167 / CIP 108236 / LMG 21445 / STM815) (Burkholderia phymatum): pyrG (B2JIX2)
- Paraburkholderia phytofirmans (strain DSM 17436 / LMG 22146 / PsJN) (Burkholderia phytofirmans): pyrG (B2SXV1)
- Paraburkholderia xenovorans (strain LB400): pyrG (Q13X05)
- Paracidovorax citrulli (strain AAC00-1) (Acidovorax citrulli): pyrG (A1TLT0)
- Paracoccus denitrificans (strain Pd 1222): pyrG (A1B8D4)
- Paramagnetospirillum magneticum (strain ATCC 700264 / AMB-1) (Magnetospirillum magneticum): pyrG (Q2W6A0)
- Parasynechococcus marenigrum (strain WH8102): pyrG (Q7U3K4)
- Parvibaculum lavamentivorans (strain DS-1 / DSM 13023 / NCIMB 13966): pyrG (A7HXX9)
- Pasteurella multocida (strain Pm70): pyrG (Q9CJW9)
- Pectobacterium atrosepticum (strain SCRI 1043 / ATCC BAA-672) (Erwinia carotovora subsp. atroseptica): pyrG (Q6D181)
- Pectobacterium carotovorum subsp. carotovorum (strain PC1): pyrG (C6DDJ6)
- Pelagibacter ubique (strain HTCC1062): pyrG (Q4FM39)
- Pelobacter propionicus (strain DSM 2379 / NBRC 103807 / OttBd1): pyrG (A1APF9)
- Pelodictyon phaeoclathratiforme (strain DSM 5477 / BU-1): pyrG (B4SAT4)
- Pelotomaculum thermopropionicum (strain DSM 13744 / JCM 10971 / SI): pyrG (A5CYA0)
- Phenylobacterium zucineum (strain HLK1): pyrG (B4RBW5)
- Photobacterium profundum (strain SS9): pyrG (Q6LMT0)
- Photorhabdus laumondii subsp. laumondii (strain DSM 15139 / CIP 105565 / TT01) (Photorhabdus luminescens subsp. laumondii): pyrG (Q7N836)
- Phytoplasma australiense: pyrG (B1VAI9)
- Picosynechococcus sp. (strain ATCC 27264 / PCC 7002 / PR-6) (Agmenellum quadruplicatum): pyrG (B1XMC5)
- Picrophilus torridus (strain ATCC 700027 / DSM 9790 / JCM 10055 / NBRC 100828 / KAW 2/3): pyrG (Q6L1K7)
- Polaromonas naphthalenivorans (strain CJ2): pyrG (A1VLH3)
- Polaromonas sp. (strain JS666 / ATCC BAA-500): pyrG (Q128E7)
- Polynucleobacter asymbioticus (strain DSM 18221 / CIP 109841 / QLW-P1DMWA-1) (Polynucleobacter necessarius subsp. asymbioticus): pyrG (A4SXE7)
- Polynucleobacter necessarius subsp. necessarius (strain STIR1): pyrG (B1XUS0)
- Porphyromonas gingivalis (strain ATCC 33277 / DSM 20709 / CIP 103683 / JCM 12257 / NCTC 11834 / 2561): pyrG (B2RKS1)
- Porphyromonas gingivalis (strain ATCC BAA-308 / W83): pyrG (Q7MWR7)
- Prochlorococcus marinus (strain AS9601): pyrG (A2BTS1)
- Prochlorococcus marinus (strain MIT 9211): pyrG (A9BDD9)
- Prochlorococcus marinus (strain MIT 9215): pyrG (A8G7J4)
- Prochlorococcus marinus (strain MIT 9301): pyrG (A3PFH8)
- Prochlorococcus marinus (strain MIT 9303): pyrG (A2CDX8)
- Prochlorococcus marinus (strain MIT 9312): pyrG (Q317V2)
- Prochlorococcus marinus (strain MIT 9313): pyrG (Q7V3W8)
- Prochlorococcus marinus (strain MIT 9515): pyrG (A2BZ76)
- Prochlorococcus marinus (strain NATL1A): pyrG (A2C5F9)
- Prochlorococcus marinus (strain NATL2A): pyrG (Q46I97)
- Prochlorococcus marinus (strain SARG / CCMP1375 / SS120): pyrG (Q7V9I0)
- Prochlorococcus marinus subsp. pastoris (strain CCMP1986 / NIES-2087 / MED4): pyrG (Q7UZH7)
- Prosthecochloris aestuarii (strain DSM 271 / SK 413): pyrG (B4S3A5)
- Proteus mirabilis (strain HI4320): pyrG (B4EUF6)
- Protochlamydia amoebophila (strain UWE25): pyrG (Q6MD01)
- Pseudoalteromonas atlantica (strain T6c / ATCC BAA-1087): pyrG (Q15QR7)
- Pseudoalteromonas translucida (strain TAC 125): pyrG (Q3IDM3)
- Pseudomonas aeruginosa (strain ATCC 15692 / DSM 22644 / CIP 104116 / JCM 14847 / LMG 12228 / 1C / PRS 101 / PAO1): pyrG (Q9HXZ4)
- Pseudomonas aeruginosa (strain LESB58): pyrG (B7V7V1)
- Pseudomonas aeruginosa (strain UCBPP-PA14): pyrG (Q02RA9)
- Pseudomonas entomophila (strain DSM 28517 / CCUG 61470 / CECT 7985 / L48): pyrG (Q1I644)
- Pseudomonas fluorescens (strain ATCC BAA-477 / NRRL B-23932 / Pf-5): pyrG (Q4KHF8)
- Pseudomonas fluorescens (strain Pf0-1): pyrG (Q3KH94)
- Pseudomonas fluorescens (strain SBW25): pyrG (C3K6H4)
- Pseudomonas paraeruginosa (strain DSM 24068 / PA7) (Pseudomonas aeruginosa (strain PA7)): pyrG (A6V1F1)
- Pseudomonas putida (strain ATCC 47054 / DSM 6125 / CFBP 8728 / NCIMB 11950 / KT2440): pyrG (Q88MG1)
- Pseudomonas putida (strain ATCC 700007 / DSM 6899 / JCM 31910 / BCRC 17059 / LMG 24140 / F1): pyrG (A5W831)
- Pseudomonas putida (strain GB-1): pyrG (B0KSB7)
- Pseudomonas putida (strain W619): pyrG (B1JBP2)
- Pseudomonas savastanoi pv. phaseolicola (strain 1448A / Race 6) (Pseudomonas syringae pv. phaseolicola (strain 1448A / Race 6)): pyrG (Q48F77)
- Pseudomonas syringae pv. syringae (strain B728a): pyrG (Q4ZWR0)
- Pseudomonas syringae pv. tomato (strain ATCC BAA-871 / DC3000): pyrG (Q886M5)
- Psychrobacter arcticus (strain DSM 17307 / VKM B-2377 / 273-4): pyrG (Q4FR69)
- Psychrobacter cryohalolentis (strain ATCC BAA-1226 / DSM 17306 / VKM B-2378 / K5): pyrG (Q1Q9K1)
- Psychrobacter sp. (strain PRwf-1): pyrG (A5WG19)
- Psychromonas ingrahamii (strain DSM 17664 / CCUG 51855 / 37): pyrG (A1SSQ6)
- Pyrobaculum aerophilum (strain ATCC 51768 / DSM 7523 / JCM 9630 / CIP 104966 / NBRC 100827 / IM2): pyrG (Q8ZSY7)
- Pyrobaculum calidifontis (strain DSM 21063 / JCM 11548 / VA1): pyrG (A3MXN2)
- Pyrococcus abyssi (strain GE5 / Orsay): pyrG (Q9V1S2)
- Pyrococcus furiosus (strain ATCC 43587 / DSM 3638 / JCM 8422 / Vc1): pyrG (Q8TZY6)
- Pyrococcus horikoshii (strain ATCC 700860 / DSM 12428 / JCM 9974 / NBRC 100139 / OT-3): pyrG (O59456)
- Ralstonia nicotianae (strain ATCC BAA-1114 / GMI1000) (Ralstonia solanacearum): pyrG (Q8Y0B8)
- Ralstonia pickettii (strain 12J): pyrG (B2U9C0)
- Rattus norvegicus (Rat): Ctps2 (Q5U2N0)
- Rhizobium etli (strain ATCC 51251 / DSM 11541 / JCM 21823 / NBRC 15573 / CFN 42): pyrG (Q2K871)
- Rhizobium etli (strain CIAT 652): pyrG (B3Q0M2)
- Rhizobium johnstonii (strain DSM 114642 / LMG 32736 / 3841) (Rhizobium leguminosarum bv. viciae): pyrG (Q1MGC4)
- Rhizobium leguminosarum bv. trifolii (strain WSM2304): pyrG (B5ZPZ7)
- Rhizobium meliloti (strain 1021) (Ensifer meliloti) (Sinorhizobium meliloti): pyrG (Q92QA0)
- Rhizorhabdus wittichii (strain DSM 6014 / CCUG 31198 / JCM 15750 / NBRC 105917 / EY 4224 / RW1) (Sphingomonas wittichii): pyrG (A5V8U1)
- Rhodococcus jostii (strain RHA1): pyrG (Q0SI74)
- Rhodococcus opacus (strain B4): pyrG (C1ASX9)
- Rhodopirellula baltica (strain DSM 10527 / NCIMB 13988 / SH1): pyrG (Q7UJ86)
- Rhodopseudomonas palustris (strain ATCC BAA-98 / CGA009): pyrG (Q6N5T4)
- Rhodopseudomonas palustris (strain BisA53): pyrG (Q07NF1)
- Rhodopseudomonas palustris (strain BisB18): pyrG (Q215B2)
- Rhodopseudomonas palustris (strain BisB5): pyrG (Q136D7)
- Rhodopseudomonas palustris (strain HaA2): pyrG (Q2IWB8)
- Rhodopseudomonas palustris (strain TIE-1): pyrG (B3Q6M4)
- Rhodospirillum centenum (strain ATCC 51521 / SW): pyrG (B6IQ27)
- Rhodospirillum rubrum (strain ATCC 11170 / ATH 1.1.1 / DSM 467 / LMG 4362 / NCIMB 8255 / S1): pyrG (Q2RT58)
- Rickettsia bellii (strain RML369-C): pyrG (Q1RHU4)
- Rickettsia conorii (strain ATCC VR-613 / Malish 7): pyrG (Q92I97)
- Rickettsia felis (strain ATCC VR-1525 / URRWXCal2) (Rickettsia azadi): pyrG (Q4ULX9)
- Rickettsia peacockii (strain Rustic): pyrG (C4K2E0)
- Rickettsia prowazekii (strain Madrid E): pyrG (Q9ZDF1)
- Rickettsia rickettsii (strain Iowa): pyrG (B0BXB3)
- Rickettsia rickettsii (strain Sheila Smith): pyrG (A8GRV6)
- Rickettsia typhi (strain ATCC VR-144 / Wilmington): pyrG (Q68WZ6)
- Rippkaea orientalis (strain PCC 8801 / RF-1) (Cyanothece sp. (strain PCC 8801)): pyrG (B7JVR6)
- Roseiflexus castenholzii (strain DSM 13941 / HLO8): pyrG (A7NN90)
- Roseiflexus sp. (strain RS-1): pyrG (A5UXX5)
- Roseobacter denitrificans (strain ATCC 33942 / OCh 114) (Erythrobacter sp. (strain OCh 114)) (Roseobacter denitrificans): pyrG (Q168S7)
- Rubrobacter xylanophilus (strain DSM 9941 / JCM 11954 / NBRC 16129 / PRD-1): pyrG (Q1AW18)
- Ruegeria pomeroyi (strain ATCC 700808 / DSM 15171 / DSS-3) (Silicibacter pomeroyi): pyrG (Q5LTV0)
- Ruegeria sp. (strain TM1040) (Silicibacter sp.): pyrG (Q1GF61)
- Ruminiclostridium cellulolyticum (strain ATCC 35319 / DSM 5812 / JCM 6584 / H10) (Clostridium cellulolyticum): pyrG (B8I598)
- Saccharolobus solfataricus (strain ATCC 35092 / DSM 1617 / JCM 11322 / P2) (Sulfolobus solfataricus): pyrG (Q980S6)
- Saccharomyces cerevisiae (strain ATCC 204508 / S288c) (Baker's yeast): URA7 (P28274), URA8 (P38627)
- Saccharomyces cerevisiae (strain YJM789) (Baker's yeast): URA8 (A6ZQ59)
- Saccharophagus degradans (strain 2-40 / ATCC 43961 / DSM 17024): pyrG (Q21LC4)
- Saccharopolyspora erythraea (strain ATCC 11635 / DSM 40517 / JCM 4748 / NBRC 13426 / NCIMB 8594 / NRRL 2338): pyrG (A4FKA9)
- Salinibacter ruber (strain DSM 13855 / M31): pyrG (Q2S538)
- Salmonella agona (strain SL483): pyrG (B5F4P0)
- Salmonella arizonae (strain ATCC BAA-731 / CDC346-86 / RSK2980): pyrG (A9MF10)
- Salmonella choleraesuis (strain SC-B67): pyrG (Q57KG9)
- Salmonella dublin (strain CT_02021853): pyrG (B5FTV0)
- Salmonella enteritidis PT4 (strain P125109): pyrG (B5QW41)
- Salmonella gallinarum (strain 287/91 / NCTC 13346): pyrG (B5RDS6)
- Salmonella heidelberg (strain SL476): pyrG (B4TFZ2)
- Salmonella newport (strain SL254): pyrG (B4T484)
- Salmonella paratyphi A (strain AKU_12601): pyrG (B5BF03)
- Salmonella paratyphi A (strain ATCC 9150 / SARB42): pyrG (Q5PEJ0)
- Salmonella paratyphi B (strain ATCC BAA-1250 / SPB7): pyrG (A9N2F5)
- Salmonella paratyphi C (strain RKS4594): pyrG (C0PXD6)
- Salmonella schwarzengrund (strain CVM19633): pyrG (B4TTY6)
- Salmonella typhi: pyrG (P65922)
- Salmonella typhimurium (strain LT2 / SGSC1412 / ATCC 700720): pyrG (P65921)
- Schizosaccharomyces pombe (strain 972 / ATCC 24843) (Fission yeast): ura7 (O42644)
- Serratia proteamaculans (strain 568): pyrG (A8G9W0)
- Shewanella amazonensis (strain ATCC BAA-1098 / SB2B): pyrG (A1S4D6)
- Shewanella baltica (strain OS155 / ATCC BAA-1091): pyrG (A3D796)
- Shewanella baltica (strain OS185): pyrG (A6WR29)
- Shewanella baltica (strain OS195): pyrG (A9KYH1)
- Shewanella baltica (strain OS223): pyrG (B8E8T0)
- Shewanella denitrificans (strain OS217 / ATCC BAA-1090 / DSM 15013): pyrG (Q12PZ5)
- Shewanella frigidimarina (strain NCIMB 400): pyrG (Q086B1)
- Shewanella halifaxensis (strain HAW-EB4): pyrG (B0TK03)
- Shewanella loihica (strain ATCC BAA-1088 / PV-4): pyrG (A3QC76)
- Shewanella oneidensis (strain ATCC 700550 / JCM 31522 / CIP 106686 / LMG 19005 / NCIMB 14063 / MR-1): pyrG (Q8EBQ9)
- Shewanella pealeana (strain ATCC 700345 / ANG-SQ1): pyrG (A8H1S4)
- Shewanella putrefaciens (strain CN-32 / ATCC BAA-453): pyrG (A4Y944)
- Shewanella sediminis (strain HAW-EB3): pyrG (A8FSS7)
- Shewanella sp. (strain ANA-3): pyrG (A0KU81)
- Shewanella sp. (strain MR-4): pyrG (Q0HL73)
- Shewanella sp. (strain MR-7): pyrG (Q0HXH1)
- Shewanella sp. (strain W3-18-1): pyrG (A1RHF2)
- Shewanella woodyi (strain ATCC 51908 / MS32): pyrG (B1KPT7)
- Shigella boydii serotype 18 (strain CDC 3083-94 / BS512): pyrG (B2TZF3)
- Shigella boydii serotype 4 (strain Sb227): pyrG (Q31XL0)
- Shigella dysenteriae serotype 1 (strain Sd197): pyrG (Q32CD5)
- Shigella flexneri: pyrG (P0A7E8)
- Shigella flexneri serotype 5b (strain 8401): pyrG (Q0T1P8)
- Shigella sonnei (strain Ss046): pyrG (Q3YY76)
- Shouchella clausii (strain KSM-K16) (Alkalihalobacillus clausii): pyrG (Q5WB43)
- Sinorhizobium medicae (strain WSM419) (Ensifer medicae): pyrG (A6U8E2)
- Sodalis glossinidius (strain morsitans): pyrG (Q2NVN8)
- Sphingopyxis alaskensis (strain DSM 13593 / LMG 18877 / RB2256) (Sphingomonas alaskensis): pyrG (Q1GTY6)
- Spiroplasma citri: pyrG (P52200)
- Staphylococcus aureus (strain COL): pyrG (Q5HE73)
- Staphylococcus aureus (strain JH1): pyrG (A6U3L2)
- Staphylococcus aureus (strain JH9): pyrG (A5IUS2)
- Staphylococcus aureus (strain MRSA252): pyrG (Q6GEU8)
- Staphylococcus aureus (strain MSSA476): pyrG (Q6G7I3)
- Staphylococcus aureus (strain MW2): pyrG (P65924)
- Staphylococcus aureus (strain Mu3 / ATCC 700698): pyrG (A7X4X7)
- Staphylococcus aureus (strain Mu50 / ATCC 700699): pyrG (P65923)
- Staphylococcus aureus (strain N315): pyrG (P99072)
- Staphylococcus aureus (strain NCTC 8325 / PS 47): pyrG (Q2FWD1)
- Staphylococcus aureus (strain Newman): pyrG (A6QIX1)
- Staphylococcus aureus (strain USA300 / TCH1516): pyrG (A8YY92)
- Staphylococcus aureus (strain USA300): pyrG (Q2FF01)
- Staphylococcus aureus (strain bovine RF122 / ET3-1): pyrG (Q2YUM6)
- Staphylococcus carnosus (strain TM300): pyrG (B9DME0)
- Staphylococcus epidermidis (strain ATCC 12228 / FDA PCI 1200): pyrG (Q8CNI2)
- Staphylococcus epidermidis (strain ATCC 35984 / DSM 28319 / BCRC 17069 / CCUG 31568 / BM 3577 / RP62A): pyrG (Q5HM95)
- Staphylococcus haemolyticus (strain JCSC1435): pyrG (Q4L808)
- Staphylococcus saprophyticus subsp. saprophyticus (strain ATCC 15305 / DSM 20229 / NCIMB 8711 / NCTC 7292 / S-41): pyrG (Q49Z73)
- Stenotrophomonas maltophilia (strain K279a): pyrG (B2FK84)
- Stenotrophomonas maltophilia (strain R551-3): pyrG (B4SR82)
- Streptococcus agalactiae serotype III (strain NEM316): pyrG (Q8E7P8)
- Streptococcus agalactiae serotype Ia (strain ATCC 27591 / A909 / CDC SS700): pyrG (Q3K3S2)
- Streptococcus agalactiae serotype V (strain ATCC BAA-611 / 2603 V/R): pyrG (Q8E290)
- Streptococcus equi subsp. equi (strain 4047): pyrG (C0M8K6)
- Streptococcus equi subsp. zooepidemicus (strain H70): pyrG (C0MFQ9)
- Streptococcus gordonii (strain Challis / ATCC 35105 / BCRC 15272 / CH1 / DL1 / V288): pyrG (A8AZ08)
- Streptococcus mutans serotype c (strain ATCC 700610 / UA159): pyrG (Q8DWG1)
- Streptococcus pneumoniae (strain ATCC BAA-255 / R6): pyrG (Q8DQY0)
- Streptococcus pneumoniae serotype 4 (strain ATCC BAA-334 / TIGR4): pyrG (Q97S93)
- Streptococcus pyogenes serotype M1: pyrG (P65925)
- Streptococcus pyogenes serotype M12 (strain MGAS2096): pyrG (Q1J9X6)
- Streptococcus pyogenes serotype M12 (strain MGAS9429): pyrG (Q1JK23)
- Streptococcus pyogenes serotype M18 (strain MGAS8232): pyrG (Q8NZF8)
- Streptococcus pyogenes serotype M2 (strain MGAS10270): pyrG (Q1JF16)
- Streptococcus pyogenes serotype M28 (strain MGAS6180): pyrG (Q48RF1)
- Streptococcus pyogenes serotype M3 (strain ATCC BAA-595 / MGAS315): pyrG (P0DD70)
- Streptococcus pyogenes serotype M3 (strain SSI-1): pyrG (P0DD71)
- Streptococcus pyogenes serotype M4 (strain MGAS10750): pyrG (Q1J4X1)
- Streptococcus pyogenes serotype M6 (strain ATCC BAA-946 / MGAS10394): pyrG (Q5XA10)
- Streptococcus sanguinis (strain SK36): pyrG (A3CQB0)
- Streptococcus thermophilus (strain ATCC BAA-250 / LMG 18311): pyrG (Q5M6C0)
- Streptococcus thermophilus (strain CNRZ 1066): pyrG (Q5M1S7)
- Streptomyces avermitilis (strain ATCC 31267 / DSM 46492 / JCM 5070 / NBRC 14893 / NCIMB 12804 / NRRL 8165 / MA-4680): pyrG (Q829A7)
- Streptomyces coelicolor (strain ATCC BAA-471 / A3(2) / M145): pyrG (Q9S224)
- Streptomyces griseus subsp. griseus (strain JCM 4626 / CBS 651.72 / NBRC 13350 / KCC S-0626 / ISP 5235): pyrG (B1W203)
- Stutzerimonas stutzeri (strain A1501) (Pseudomonas stutzeri): pyrG (A4VJT9)
- Sulfolobus acidocaldarius (strain ATCC 33909 / DSM 639 / JCM 8929 / NBRC 15157 / NCIMB 11770): pyrG (Q4JAK8)
- Sulfurimonas denitrificans (strain ATCC 33889 / DSM 1251) (Thiomicrospira denitrificans (strain ATCC 33889 / DSM 1251)): pyrG (Q30NS7)
- Sulfurisphaera tokodaii (strain DSM 16993 / JCM 10545 / NBRC 100140 / 7) (Sulfolobus tokodaii): pyrG (Q976E9)
- Symbiobacterium thermophilum (strain DSM 24528 / JCM 14929 / IAM 14863 / T): pyrG (Q67TG8)
- Synechococcus elongatus (strain ATCC 33912 / PCC 7942 / FACHB-805) (Anacystis nidulans R2): pyrG (Q54775)
- Synechococcus sp. (strain ATCC 27144 / PCC 6301 / SAUG 1402/1) (Anacystis nidulans): pyrG (Q5N040)
- Synechococcus sp. (strain CC9311): pyrG (Q0I677)
- Synechococcus sp. (strain CC9605): pyrG (Q3AGF7)
- Synechococcus sp. (strain CC9902): pyrG (Q3AUG4)
- Synechococcus sp. (strain JA-2-3B'a(2-13)) (Cyanobacteria bacterium Yellowstone B-Prime): pyrG (Q2JLG7)
- Synechococcus sp. (strain JA-3-3Ab) (Cyanobacteria bacterium Yellowstone A-Prime): pyrG (Q2JUH1)
- Synechococcus sp. (strain RCC307): pyrG (A5GWT6)
- Synechococcus sp. (strain WH7803): pyrG (A5GPM2)
- Synechocystis sp. (strain ATCC 27184 / PCC 6803 / Kazusa): pyrG (P74208)
- Syntrophomonas wolfei subsp. wolfei (strain DSM 2245B / Goettingen): pyrG (Q0AU97)
- Syntrophotalea carbinolica (strain DSM 2380 / NBRC 103641 / GraBd1) (Pelobacter carbinolicus): pyrG (Q3A371)
- Syntrophus aciditrophicus (strain SB): pyrG (Q2LRK2)
- Thermobifida fusca (strain YX): pyrG (Q47QN2)
- Thermococcus gammatolerans (strain DSM 15229 / JCM 11827 / EJ3): pyrG (C5A7F1)
- Thermococcus kodakarensis (strain ATCC BAA-918 / JCM 12380 / KOD1) (Pyrococcus kodakaraensis (strain KOD1)): pyrG (Q5JGF1)
- Thermococcus onnurineus (strain NA1): pyrG (B6YTF0)
- Thermomicrobium roseum (strain ATCC 27502 / DSM 5159 / P-2): pyrG (B9L1H7)
- Thermoplasma acidophilum (strain ATCC 25905 / DSM 1728 / JCM 9062 / NBRC 15155 / AMRC-C165): pyrG (Q9HM27)
- Thermoplasma volcanium (strain ATCC 51530 / DSM 4299 / JCM 9571 / NBRC 15438 / GSS1): pyrG (Q97CR8)
- Thermosipho africanus (strain TCF52B): pyrG (B7IH88)
- Thermosynechococcus vestitus (strain NIES-2133 / IAM M-273 / BP-1): pyrG (Q8DKT7)
- Thermotoga maritima (strain ATCC 43589 / DSM 3109 / JCM 10099 / NBRC 100826 / MSB8): pyrG (Q9WZR0)
- Thermus thermophilus (strain ATCC 27634 / DSM 579 / HB8): pyrG (Q5SIA8)
- Thermus thermophilus (strain ATCC BAA-163 / DSM 7039 / HB27): pyrG (Q72IN0)
- Thioalkalivibrio sulfidiphilus (strain HL-EbGR7): pyrG (B8GQ73)
- Thiobacillus denitrificans (strain ATCC 25259 / T1): pyrG (Q3SL45)
- Tolumonas auensis (strain DSM 9187 / NBRC 110442 / TA 4): pyrG (C4LBR2)
- Treponema denticola (strain ATCC 35405 / DSM 14222 / CIP 103919 / JCM 8153 / KCTC 15104): pyrG (Q73J84)
- Treponema pallidum (strain DSM 117211 / Nichols): pyrG (O83327)
- Treponema pallidum subsp. pallidum (strain SS14): pyrG (B2S2Q3)
- Trichlorobacter lovleyi (strain ATCC BAA-1151 / DSM 17278 / SZ) (Geobacter lovleyi): pyrG (B3EAK5)
- Trichodesmium erythraeum (strain IMS101): pyrG (Q110M9)
- Trichormus variabilis (strain ATCC 29413 / PCC 7937) (Anabaena variabilis): pyrG (Q3MAV1)
- Tropheryma whipplei (strain TW08/27) (Whipple's bacillus): pyrG (Q83IC4)
- Tropheryma whipplei (strain Twist) (Whipple's bacillus): pyrG (Q83GX8)
- Ureaplasma parvum serovar 3 (strain ATCC 700970): pyrG (Q9PQK7)
- Variovorax paradoxus (strain S110): pyrG (C5CSV3)
- Verminephrobacter eiseniae (strain EF01-2): pyrG (A1WL89)
- Vibrio atlanticus (strain LGP32) (Vibrio splendidus (strain Mel32)): pyrG (B7VK69)
- Vibrio campbellii (strain ATCC BAA-1116): pyrG (A7MTS6)
- Vibrio cholerae serotype O1 (strain ATCC 39315 / El Tor Inaba N16961): pyrG (Q9KPC4)
- Vibrio cholerae serotype O1 (strain ATCC 39541 / Classical Ogawa 395 / O395): pyrG (A5F5I4)
- Vibrio cholerae serotype O1 (strain M66-2): pyrG (C3LQZ1)
- Vibrio parahaemolyticus serotype O3:K6 (strain RIMD 2210633): pyrG (Q87LP9)
- Vibrio vulnificus (strain CMCP6): pyrG (Q8DC63)
- Vibrio vulnificus (strain YJ016): pyrG (Q7MHQ0)
- Wigglesworthia glossinidia brevipalpis: pyrG (Q8D2K0)
- Wolbachia pipientis wMel: pyrG (Q73HS5)
- Wolbachia sp. subsp. Brugia malayi (strain TRS): pyrG (Q5GTB4)
- Wolinella succinogenes (strain ATCC 29543 / DSM 1740 / CCUG 13145 / JCM 31913 / LMG 7466 / NCTC 11488 / FDC 602W) (Vibrio succinogenes): pyrG (Q7MAI3)
- Xanthomonas campestris pv. campestris (strain 8004): pyrG (Q4UTN9)
- Xanthomonas campestris pv. campestris (strain ATCC 33913 / DSM 3586 / NCPPB 528 / LMG 568 / P 25): pyrG (Q8P9Z6)
- Xanthomonas campestris pv. campestris (strain B100): pyrG (B0RUK3)
- Xanthomonas citri pv. citri (strain 306): pyrG (Q8PLS3)
- Xanthomonas euvesicatoria pv. vesicatoria (strain 85-10) (Xanthomonas campestris pv. vesicatoria): pyrG (Q3BUT3)
- Xanthomonas oryzae pv. oryzae (strain KACC10331 / KXO85): pyrG (Q5GYK0)
- Xanthomonas oryzae pv. oryzae (strain MAFF 311018): pyrG (Q2P1K5)
- Xanthomonas oryzae pv. oryzae (strain PXO99A): pyrG (B2SUA3)
- Xenopus laevis (African clawed frog): ctps1-a (Q5XHA8), ctps1-b (Q7ZXP9), ctps2 (Q6GME1)
- Xylella fastidiosa (strain 9a5c): pyrG (Q9PDU1)
- Xylella fastidiosa (strain M12): pyrG (B0U656)
- Xylella fastidiosa (strain M23): pyrG (B2I935)
- Xylella fastidiosa (strain Temecula1 / ATCC 700964): pyrG (Q87DY8)
- Yersinia enterocolitica serotype O:8 / biotype 1B (strain NCTC 13174 / 8081): pyrG (A1JJR3)
- Yersinia pestis: pyrG (Q8ZBN1)
- Yersinia pestis (strain Pestoides F): pyrG (A4TPY0)
- Yersinia pestis bv. Antiqua (strain Angola): pyrG (A9R1D2)
- Yersinia pestis bv. Antiqua (strain Antiqua): pyrG (Q1C3Y5)
- Yersinia pestis bv. Antiqua (strain Nepal516): pyrG (Q1CLT3)
- Yersinia pseudotuberculosis serotype I (strain IP32953): pyrG (Q66ED9)
- Yersinia pseudotuberculosis serotype IB (strain PB1/+): pyrG (B2K560)
- Yersinia pseudotuberculosis serotype O:1b (strain IP 31758): pyrG (A7FLZ6)
- Yersinia pseudotuberculosis serotype O:3 (strain YPIII): pyrG (B1JK10)
- Zymomonas mobilis subsp. mobilis (strain ATCC 31821 / ZM4 / CP4): pyrG (Q5NQB9)
